Organism: Homo sapiens
Source: DisGeNet, disease

Members (6):
- ATP5F1A, ATP5F1E, ATPAF1, ATPAF2, MT-ATP6, MT-ATP8

Category: Complex V deficiency